Reversion of HIV-1 latency regulated by DCs
Dendritic cells potently purge latent HIV-1 beyond TCR-stimulation, activating the PI3K-Akt-mTOR pathway. Thijs van Montfort, et al. EBioMedicine. 2019 Apr;42:97-108. PMC6491380, Fig. 9

Reversion of HIV-1 latency regulated by DCs. Binding of DCs to T cells is facilitated by tetraspanin membrane molecules that recruit interacting DC-T cell proteins in tetraspanin enriched microdomains (TEMs) to induce multiple signaling events. Recruitment of PI4K to CD9/CD63/CD81 TEM leads to local production of PI(4,5)P2. DC-dependent activation of PI3K further phosphorylates PI(4,5)P2 into PI(3,4,5)P3, which activates PDK1 to induce recruitment of Akt to the membrane. Akt docking to PI(3,4,5)P3 triggers activation followed by activation of downstream signaling cascades such as mTORC1 or IKK that promote transcription and protein synthesis reactivating latent HIV-1 in active proliferating cells. The signaling cascade that is responsible for DC-mediated reversion of latent HIV-1 independent of T cell receptor activation is indicated with bold arrows.

Automatic matches of the figure's words to Homo sapiens gene names (unchecked): CD83, CD9, CDS1, CD151, PDK1, PTEN, PI3, TSC1, TSC2, CD81
